Predicted human protein complexes, hu.MAP 2.0, confidence level 2 of 5 (1 is the highest)

Complex 06817: GPRASP2, TCF25
Complex 06824: BARD1, BRCA1
Complex 06840: DCP1A, EDC4, DCP2
Complex 06844: ZFYVE9, LEMD3, SMAD2, SMAD3, SMAD9
Complex 06851: POLR3A, POLR3G, POLR3C, POLR3B, POLR3D, POLR3F, POLR3H, CRCP
Complex 06852: PSMB10, PSME2, PSMB9, PSME1, PSME4
Complex 06854: DNAJC2, HSPA14
Complex 06856: RASSF2, STK3, STK4
Complex 06857: SH3BP5L, BICD1
Complex 06860: ENO2, RPE
Complex 06867: SEPTIN10, SEPTIN14, SEPTIN11, SEPTIN2, SEPTIN9, SEPTIN7, SEPTIN1, SEPTIN3, SEPTIN6
Complex 06885: NPM3, NPM1
Complex 06889: SPC25, ZWINT, NDC80, SPC24, MIS12, PMF1, NUF2, KNL1, DSN1, NSL1
Complex 06893: DMAC2L, CCL4
Complex 06913: GLOD4, GMPS, DUT
Complex 06924: GOLGA7B, SUN2
Complex 06926: FAM53B, ERP44
Complex 06939: DEPDC1B, IFI30
Complex 06946: SIN3B, SUDS3
Complex 06952: CNKSR1, CYTH2
Complex 06956: ZNF391, VWCE
Complex 06959: ENAH, VASP, EVL
Complex 06960: TFE3, TFEC, TFEB, MITF
Complex 06968: SSBP4, SSBP2, ISL2, LDB1, LMO4, ISL1
Complex 06970: DNAJC14, SARNP
Complex 06976: CORO1C, ACTG1, TWF1
Complex 06979: SMC1A, PDS5B, PDS5A
Complex 06981: KLC3, MYCL
Complex 06984: GMEB1, GMEB2
Complex 06991: HMG20B, PHF21A, HMG20A, KDM1A, RCOR1, BMP10, RCOR3
Complex 06994: TARDBP, RAD23B
Complex 06997: CHRAC1, POLE4, POLE3
Complex 07003: TMEM109, TMEM43
Complex 07009: ZBTB33, TRIML2, MTM1
Complex 07010: MLXIPL, MLX
Complex 07017: SCARF2, KLHL22, GLUD2
Complex 07018: C2orf68, SMG6, GNE